Signaling by CSF3 (G-CSF)

Organism: Homo sapiens
Source: Reactome R-HSA-9674555; GO: cytokine-mediated signaling pathway (GO:0019221)

CSF3 (GCSF) is a cytokine that regulates production of neutrophils and granulocytes (reviewed in Panopoulos and Watowich 2008). CSF3 circulates extracellularly as a dimer and binds to the monomeric receptor CSF3R (GCSFR) on neutrophil precursors and mature neutrophils (reviewed in Futosi et al. 2013). CSF3R possesses no catalytic activity of its own and is constitutively associated with the kinases LYN (Corey et al. 1994) and JAK1 (Nicholson et al. 1994). Upon binding the CSF3 dimer, CSF3R dimerizes, is phosphorylated, and activates JAK-STAT signaling, RAS-RAF-MEK-ERK signaling, and PI3K signaling (reviewed in Basu et al. 2002, Roberts et al. 2005, Kendricks and Bogoyevitch 2007, Touw and van de Geijn 2007).
After dimerization of CSF3R, JAK1 associated with CSF3R is required for phosphorylation of tyrosine residues in the cytosolic domain of CSF3R which recruit further kinases such as JAK2, SYK, HCK, and TYK2 (reviewed in Sampson et al. 2007). Phosphorylated JAK1 and JAK2 then appear to act redundantly to phosphorylate STAT proteins (STAT1, STAT3, STAT5) which dimerize and transit to the nucleus to activate gene expression.
CSF3 signaling also activates the RAS pathway, resulting in activation of ERK1 and ERK2 and cellular proliferation. Phosphorylated CSF3R recruits both GRB2, which can act as a scaffold for RAS guanyl exchange factors SOS and VAV, and PTPN11 (SHP2), which activates RAS by dephosphorylating tyrosine-32 of RAS (Bunda et al. 2015). Association of SOS or VAV with the phosphorylated CSF3R has not yet been shown. The pathway to activation of PI3K is uncertain but appears to proceed via GAB2 bound to CSF3R.
Mutations in CSF3R can occur during the course of Kostmann disease, a severe congenital neutropenia (reviewed in Zeidler and Welte 2002, Zeidler 2005, Ward 2007, Vandenberghe and Beel 2011). Somatic mutations in CSF3R, principally truncations of the C-terminal region, are involved in the pathogenesis of severe congenital neutropenia and are associated with progression to acute myeloid leukemia (Dong et al. 1995, reviewed in Ward 2007, Beekman and Touw 2010, Xing and Zhao 2016). Loss or mutation of the C-terminal region of CSF3R interferes with inhibition and turnover of the receptor. Mutation of Thr-618 to Ile-618 in CSF3R causes spontaneous dimerization and consequent autoactivation leading to CSF3-independent signaling and chronic neutrophilic leukemia (Maxson et al. 2013).
References, PMID: 26956865, 22053285, 17127321, 17127320, 20237318, 12060844, 17127394, 8197119, 7542747, 18400509, 26617336, 17127322, 16019425, 11957189, 7512720, 23656643, 23994464, 16188692

Parent pathway: Cytokine Signaling in Immune system
Child pathways:
- Inactivation of CSF3 (G-CSF) signaling

Steps in order:

Step 1: CSF3 dimer (GCSF dimer) binds CSF3R:JAK1:LYN
Equation: CSF3 dimer [extracellular region] + CSF3R:LYN:JAK1 [plasma membrane] => CSF3 dimer:CSF3R:LYN:JAK1 [plasma membrane]
The granulocyte colony-stimulating factor receptor (CSF3R, GCSFR, CD114) is a cell-surface receptor for the granulocyte colony-stimulating factor (CSF3, GCSF) (Fukunaga et al. 1990, Larsen et al. 1990). CSF3R is constitutively associated with the kinases LYN (Corey et al. 1994) and JAK1 (Nicholson et al. 1994) and is present on precursor cells in the bone marrow. CSF3 initiates cell proliferation and differentiation into mature neutrophilic granulocytes and macrophages.
CSF3 exists as a dimer. Only the dimer of CSF3R exhibits high affinity binding to CSF3 (Hiraoka et al. 1994). CSF3R ligand-binding causes dimerization of the receptor (Aritomi et al. 1999, Tamada et al. 2006, Layton and Hall 2006) and signal transduction through JAK-STAT, RAS-RAF-ERK1,2, and PI3K.
Where:
  CSF3 dimer = complex of 2 CSF3
  CSF3R:LYN:JAK1 = complex of MyrG2-PalmC3-LYN, CSF3R, JAK1
  MyrG2-PalmC3-LYN: with N-myristoylglycine at 2, S-palmitoyl-L-cysteine at 3
  CSF3 dimer:CSF3R:LYN:JAK1 = complex of CSF3 dimer, CSF3R:LYN:JAK1
References, PMID: 16492764, 10537111, 2147944, 7512720, 8197119, 1701053, 7805849
Next: step 2

Step 2: CSF3 dimer:CSFR:LYN:JAK1 binds CSFR:LYN:JAK1
Equation: CSF3 dimer:CSF3R:LYN:JAK1 + CSF3R:LYN:JAK1 => CSF3 dimer:2xCSF3R:LYN:JAK1
Compartment: plasma membrane
Binding of the CSF3 (GCSF) dimer with the receptor CSF3R (GCSFR) causes dimerization of the receptor (Aritomi et al. 1999, Tamada et al. 2006, Layton and Hall 2006) and signal transduction through JAK-STAT, RAS-RAF-ERK1,2, and PI3K. The CSF3 receptor, CSF3R, is constitutively associated with the kinases LYN (Corey et al. 1994) and JAK1 (Nicholson et al. 1994).
Where:
  CSF3 dimer:2xCSF3R:LYN:JAK1 = complex of CSF3 dimer:CSF3R:LYN:JAK1, CSF3R:LYN:JAK1
References, PMID: 16492764, 10537111, 16720384, 7512720, 8197119
Next: step 3

Step 3: CSF3 dimer:2xCSF3R:LYN:JAK1 induces phosphorylation of JAK1
Equation: 4 ATP [cytosol] + CSF3 dimer:2xCSF3R:LYN:JAK1 [plasma membrane] => 4 ADP [cytosol] + CSF3 dimer:2xCSF3R:LYN:p-Y-JAK1 [plasma membrane]
JAK1 is phosphorylated by an unknown kinase in response to CSF3 binding CSF3R (Nicholson et al. 1994, Tian et al. 1994, Marino and Roguin 2008). Phosphorylated JAK1 is required for subsequent phosphorylation of CSF3R (Shimoda et al. 1997, inferred from mouse homologs). The SRC-related protein kinase LYN is constitutively associated with CSF3R (Corey et al. 1994).
Where:
  CSF3 dimer:2xCSF3R:LYN:p-Y-JAK1 = complex of CSF3 dimer:CSF3R:LYN:p-Y-JAK1, CSF3R:LYN:p-Y-JAK1
  CSF3 dimer:CSF3R:LYN:p-Y-JAK1 = complex of CSF3 dimer, CSF3R:LYN:p-Y-JAK1
  CSF3R:LYN:p-Y-JAK1 = complex of p-JAK1 {O4'-phospho-L-tyrosine}, MyrG2-PalmC3-LYN, CSF3R
References, PMID: 7512720, 7521688, 8197119, 17879956, 9226159
Next: step 4

Step 4: p-Y-JAK1 phosphorylates CSF3R in CSF3 dimer:2xCSF3R:LYN:p-Y-JAK1
Equation: CSF3 dimer:2xCSF3R:LYN:p-Y-JAK1 [plasma membrane] + 8 ATP [cytosol] => CSF3 dimer:2xp-4Y-CSF3R:LYN:p-Y-JAK1 [plasma membrane] + 8 ADP [cytosol]
Enzyme or catalyst: CSF3 dimer:2xCSF3R:LYN:p-Y-JAK1 [plasma membrane], protein tyrosine kinase activity (active unit: p-JAK1 {O4'-phospho-L-tyrosine}) (EC 2.7.10.2)
After JAK1 is phosphorylated and thereby activated in response to CSF3 binding CSF3R, the resulting p-Y-JAK1 phosphorylates tyrosine residues of the cytosolic domain of CSF3R (Nicholson et al. 1994, Shimoda et al. 1997, inferred from mouse homologs). The phosphorylated tyrosine residues of CSF3R then recruit effector proteins such as kinases, STATs, and RAS activators.
Where:
  CSF3 dimer:2xp-4Y-CSF3R:LYN:p-Y-JAK1 = complex of p-4Y-CSF3R:LYN:p-Y-JAK1, CSF3 dimer:p-4Y-CSF3R:LYN:p-Y-JAK1
  p-4Y-CSF3R:LYN:p-Y-JAK1 = complex of p-JAK1 {O4'-phospho-L-tyrosine}, p-4Y-CSF3R, MyrG2-PalmC3-LYN
  p-4Y-CSF3R: with O4'-phospho-L-tyrosine at 727, O4'-phospho-L-tyrosine at 752, O4'-phospho-L-tyrosine at 767, O4'-phospho-L-tyrosine at 787
  CSF3 dimer:p-4Y-CSF3R:LYN:p-Y-JAK1 = complex of CSF3 dimer, p-4Y-CSF3R:LYN:p-Y-JAK1
References, PMID: 7512720, 9226159
Next: step 5

Step 5: CSF3 dimer:2xp-4Y-CSF3R:LYN:p-Y-JAK1 binds and activates JAK2, TYK2, SYK, and HCK
Equation: TYK2 [cytosol] + Hck-1 [cytosol] + CSF3 dimer:2xp-4Y-CSF3R:LYN:p-Y-JAK1 [plasma membrane] + SYK [cytosol] + JAK2 [cytosol] + 4 ATP [cytosol] => CSF3 dimer:2xp-4Y-CSF3R:LYN:p-Y-JAK1:p-JAK2:p-Y-SYK:p-HCK:p-TYK2 [plasma membrane] + 4 ADP [cytosol]
The kinases JAK2 (Shimoda et al. 1997, Marino and Roguin 2008), TYK2 (Shimoda et al. 1997, Marino and Roguin 2008), HCK, and SYK (Kasper et al. 1999) bind phosphorylated tyrosine residues of the cytosolic domain of CSF3R and are activated by phosphorylation (also inferred from mouse homologs). The order of their binding and the kinases responsible for their phosphorylation are incompletely characterized.
Where:
  CSF3 dimer:2xp-4Y-CSF3R:LYN:p-Y-JAK1:p-JAK2:p-Y-SYK:p-HCK:p-TYK2 = complex of CSF3 dimer:2xp-4Y-CSF3R:LYN:p-Y-JAK1, p-JAK2, p-HCK, p-Y-SYK, p-TYK2 {phosphorylated residue}
  p-JAK2: with phosphorylated residue
  p-HCK: with phosphorylated residue
  p-Y-SYK: with O4'-phospho-L-tyrosine
References, PMID: 17879956, 10643150, 9226159
Next: step 11, step 6

Step 6: CSF3 dimer:2xp-4Y-CSF3R:LYN:p-Y-JAK1:p-JAK2:p-SYK:p-HCK:p-TYK2 binds STAT1,3,5
Equation: STAT1, STAT3, STAT5 [cytosol] + CSF3 dimer:2xp-4Y-CSF3R:LYN:p-Y-JAK1:p-JAK2:p-Y-SYK:p-HCK:p-TYK2 [plasma membrane] => CSF3 dimer:2xp-4Y-CSF3R:LYN:p-Y-JAK1:p-JAK2:p-SYK:p-HCK:p-TYK2:STAT1,3,5 [plasma membrane]
The STAT proteins STAT1 (Tian et al. 1994), STAT3 (Tian et al. 1994, Tian et al. 1996, Ward et al. 1999, Marino and Roguin 2008), and STAT5 (STAT5A and STAT5B) (Tian et al. 1996) bind phosphotyrosines of the cytosolic domain of CSF3R. The membrane-proximal region of the cytosolic domain of CSF3R is sufficient to activate STAT1 and STAT5. Activation of STAT3 by low concentrations of CSF3 (G-CSF) requires a membrane-distal region of CSF3R (Ward et al. 1999).
Where:
  STAT1, STAT3, STAT5 = any of STAT1, STAT3, STAT5A,STAT5B
  STAT5A,STAT5B = any of STAT5A, STAT5B
  CSF3 dimer:2xp-4Y-CSF3R:LYN:p-Y-JAK1:p-JAK2:p-SYK:p-HCK:p-TYK2:STAT1,3,5 = complex of STAT1, STAT3, STAT5, CSF3 dimer:2xp-4Y-CSF3R:LYN:p-Y-JAK1:p-JAK2:p-Y-SYK:p-HCK:p-TYK2
References, PMID: 9864153, 7521688, 17879956, 8977235
Next: step 7

Step 7: p-Y-JAK1,2 phosphorylates STAT1,3,5 in CSF3 dimer:2xp-4Y-CSF3R:LYN:p-Y-JAK1:p-Y-JAK2:p-TYK2
Equation: ATP [cytosol] + CSF3 dimer:2xp-4Y-CSF3R:LYN:p-Y-JAK1:p-JAK2:p-SYK:p-HCK:p-TYK2:STAT1,3,5 [plasma membrane] => ADP [cytosol] + CSF3 dimer:2xp-4Y-CSF3R:LYN:p-Y-JAK1:p-JAK2:p-SYK:p-HCK:p-TYK2:p-Y-STAT1,3,5 [plasma membrane]
Enzyme or catalyst: CSF3 dimer:2xp-4Y-CSF3R:LYN:p-Y-JAK1:p-JAK2:p-SYK:p-HCK:p-TYK2:STAT1,3,5 [plasma membrane], protein tyrosine kinase activity (active unit: p-Y-JAK1:p-JAK2) (EC 2.7.10.2)
Inhibitors (-): SOCS1,3:p-4Y-CSF3R:CSF3dimer:LYN:p-Y-JAK1:p-JAK2:p-SYK:p-HCK:p-TYK2 [plasma membrane] (active unit: SOCS-1 and SOCS-3)
Phosphorylated JAK1 (p-Y-JAK1) phosphorylates the STAT proteins STAT1 (Tian et al. 1994, Tian et al. 1996, Shimoda et al. 1997, also inferred from mouse homologs), STAT3 (Tian et al. 1994, Tian et al. 1996, Shimoda et al. 1997, Ward et al. 1999, Marino and Roguin 2008, Kumar et al. 2014, also inferred from mouse homologs), and STAT5 (Tian et al. 1994, Tian et al. 1996, Shimoda et al. 1997, also inferred from mouse homologs) at the cytosolic domain of CSF3R (G-CSFR). Phosphorylated JAK2 acts redundantly with p-Y-JAK1 to phosphorylate STAT proteins (Kumar et al. 2014, also inferred from mouse homologs).
Where:
  CSF3 dimer:2xp-4Y-CSF3R:LYN:p-Y-JAK1:p-JAK2:p-SYK:p-HCK:p-TYK2:p-Y-STAT1,3,5 = complex of p-Y701-STAT1,p-Y705-STAT3,p-Y694-STAT5A,p-STAT5B, CSF3 dimer:2xp-4Y-CSF3R:LYN:p-Y-JAK1:p-JAK2:p-Y-SYK:p-HCK:p-TYK2
  p-Y701-STAT1,p-Y705-STAT3,p-Y694-STAT5A,p-STAT5B = any of p-Y701-STAT1(2-750), p-Y705-STAT3(1-770), p-Y694-STAT5A, p-STAT5B
  p-Y701-STAT1(2-750): with O4'-phospho-L-tyrosine at 701
  p-Y705-STAT3(1-770): with O4'-phospho-L-tyrosine at 705
  p-Y694-STAT5A, p-STAT5B = any of p-Y694-STAT5A, p-STAT5B
  p-Y694-STAT5A: with O4'-phospho-L-tyrosine at 694
  p-STAT5B: with phosphorylated residue
  SOCS1,3:p-4Y-CSF3R:CSF3dimer:LYN:p-Y-JAK1:p-JAK2:p-SYK:p-HCK:p-TYK2 = complex of CSF3 dimer:2xp-4Y-CSF3R:LYN:p-Y-JAK1:p-JAK2:p-Y-SYK:p-HCK:p-TYK2, 2 SOCS-1 and SOCS-3
  SOCS-1 and SOCS-3 = any of SOCS1, SOCS3
References, PMID: 9864153, 7521688, 17879956, 24220695, 8977235, 9226159
Next: step 8

Step 8: CSF3 dimer:2xp-4Y-CSF3R:LYN:p-Y-JAK1:p-JAK2:p-SYK:p-HCK:p-TYK2:p-Y-STAT1,3,5 dissociates yielding CSF3 dimer:2xp-4Y-CSF3R:LYN:p-Y-JAK1:p-JAK2:p-SYK:p-HCK:p-TYK2 and p-Y-STAT1,3,5
Equation: CSF3 dimer:2xp-4Y-CSF3R:LYN:p-Y-JAK1:p-JAK2:p-SYK:p-HCK:p-TYK2:p-Y-STAT1,3,5 [plasma membrane] => p-Y701-STAT1,p-Y705-STAT3,p-Y694-STAT5A,p-STAT5B [cytosol] + CSF3 dimer:2xp-4Y-CSF3R:LYN:p-Y-JAK1:p-JAK2:p-Y-SYK:p-HCK:p-TYK2 [plasma membrane]
After phosphorylation while bound to phospho-CSF3R at the plasma membrane, p-STAT1,3,5 dissociates from CSF3R prior to dimerizing and transiting to the nucleus (Tian et al. 1994, Tian et al. 1996, Ward et al. 1999, also inferred from mouse homologs).
References, PMID: 9864153, 7521688, 8977235
Next: step 9

Step 9: p-Y-STAT1,3,5 dimerize
Equation: 2 p-Y701-STAT1,p-Y705-STAT3,p-Y694-STAT5A,p-STAT5B => p-Y-STAT1,3,5 dimer
Compartment: cytosol
After being phosphorylated, STAT1, STAT3, and STAT5 (STAT5A and STAT5B) form homodimers (Tian et al. 1994, Tian et al. 1996, Ward et al. 1999, also inferred from mouse homologs). Phospho-STAT1 and phospho-STAT3 can also form heterodimers (Tian et al. 1994, Ward et al. 1999, also inferred from mouse homologs).
Where:
  p-Y-STAT1,3,5 dimer = any of p-Y-STAT1 dimer, 2x(p-Y705-STAT3), 2x(p-STAT5A,p-STAT5B)
  p-Y-STAT1 dimer = complex of 2 p-Y701-STAT1(2-750)
  2x(p-Y705-STAT3) = complex of 2 p-Y705-STAT3(1-770)
  2x(p-STAT5A,p-STAT5B) = complex of 2 p-STAT5A, p-STAT5B
  p-STAT5A, p-STAT5B = any of p-Y694-STAT5A, p-Y699-STAT5B
  p-Y699-STAT5B: with O4'-phospho-L-tyrosine at 699
References, PMID: 9864153, 7521688, 8977235
Next: step 10

Step 10: p-Y-STAT1,3,5 dimer translocates from the cytosol to the nucleoplasm
Equation: p-Y-STAT1,3,5 dimer [cytosol] => p-Y-STAT1,3,5 dimer [nucleoplasm]
Homodimers of phosphorylated STAT1, STAT3, and STAT5 and heterodimers of phosphorylated STAT1 and STAT3 translocate from the cytosol to the nucleus (Tian et al. 1994, Tian et al. 1996, Ward et al. 1999, also inferred from mouse homologs).
References, PMID: 9864153, 7521688, 8977235
Leads on, in another pathway, to: p-Y-STAT1,3,5 dimer binds SOCS1 gene (in Inactivation of CSF3 (G-CSF) signaling); p-Y-STAT1,3,5 dimer binds SOCS3 gene (in Inactivation of CSF3 (G-CSF) signaling)

Step 11: CSF3 dimer:2xp-4Y-CSF3R:LYN:p-Y-JAK1:p-JAK2:p-TYK2 binds and phosphorylates SHC1, GRB2, GAB2, and PTPN11 (SHP2)
Equation: GRB2 [cytosol] + CSF3 dimer:2xp-4Y-CSF3R:LYN:p-Y-JAK1:p-JAK2:p-Y-SYK:p-HCK:p-TYK2 [plasma membrane] + PTPN11 [cytosol] + SHC1(1-583) [cytosol] + 3 ATP [cytosol] + GAB2 [cytosol] => 3 ADP [cytosol] + CSF3 dimer:2xp-4Y-CSF3R:LYN:p-Y-JAK1:p-JAK2:p-SYK:p-HCK:p-TYK2:p-Y-SHC1:GRB2:p-Y643-GAB2:p-Y546,Y584-PTPN11 [plasma membrane]
Proteins involved in RAS-RAF-ERK signaling bind the phosphorylated cytosolic domain of CSF3R (GCSFR) and are phosphorylated (Wang et al. 2008 and inferred from mouse homologs). GRB2, GAB2, and SHC1 bind phosphorylated CSF3R directly. PTPN11 (SHP2) directly binds the phosphorylated cytosolic domain of CSF3R (inferred from mouse homologs) and also appears to bind CSF3R indirectly via phosphorylated GAB2 (inferred from mouse homologs). LYN is required for phosphorylation of GAB2 9inferred from mouse homologs). The order of binding and phosphorylation is unknown.
Where:
  CSF3 dimer:2xp-4Y-CSF3R:LYN:p-Y-JAK1:p-JAK2:p-SYK:p-HCK:p-TYK2:p-Y-SHC1:GRB2:p-Y643-GAB2:p-Y546,Y584-PTPN11 = complex of GRB2, CSF3 dimer:2xp-4Y-CSF3R:LYN:p-Y-JAK1:p-JAK2:p-Y-SYK:p-HCK:p-TYK2, p-Y542,Y580-PTPN11, p-Y-SHC1, p-Y643-GAB2
  p-Y542,Y580-PTPN11: with O4'-phospho-L-tyrosine at 542, O4'-phospho-L-tyrosine at 580
  p-Y-SHC1: with O4'-phospho-L-tyrosine
  p-Y643-GAB2: with O4'-phospho-L-tyrosine at 643
References, PMID: 18644434
Next: step 12

Step 12: p-Y546,Y584-PTPN11 (in CSF3 dimer:2xp-4Y-CSF3R:LYN:p-Y-JAK1:p-JAK2:p-SYK:p-HCK:p-TYK2:SHC:GRB2:PTPN11) dephosphorylates KRAS
Equation: p-Y32-S-Farn-Me-PalmS KRAS [plasma membrane] => S-Farn-Me-PalmS KRAS [plasma membrane] + Pi [cytosol]
Enzyme or catalyst: CSF3 dimer:2xp-4Y-CSF3R:LYN:p-Y-JAK1:p-JAK2:p-SYK:p-HCK:p-TYK2:p-Y-SHC1:GRB2:p-Y643-GAB2:p-Y546,Y584-PTPN11 [plasma membrane], protein tyrosine phosphatase activity (active unit: p-Y542,Y580-PTPN11) (EC 3.1.3.48)
CSF3 (G-CSF) signaling activates ERKs (ERK1, ERK2) via RAS. One possible mechanism of RAS activation is the dephosphorylation of KRAS (the dominant isoform of RAS in hematopoietic cells) by phosphorylated PTPN11 (also known as SHP-2 or SHP2) (Kano et al. 2019, also inferred from dephosphorylation of the HRAS paralog in Bunda et al. 2015) bound to phosphorylated CSF3R. Dephosphorylation of RAS increases the association of RAS with its downstream effector RAF. Inhibition of PTPN11 in mouse cells indicates that this pathway accounts for most but not all activation of ERKs in response to CSF3 (Jack et al. 2009, Zhang and Friedman 2011). Guanyl nucleotide exchange factors SOS or VAV bound to GRB2 may also be responsible for some activation of RAS in response to CSF3, but this has not yet been demonstrated.
Where:
  p-Y32-S-Farn-Me-PalmS KRAS: with S-farnesyl-L-cysteine methyl ester at 186, S-palmitoyl-L-cysteine at 180, O4'-phospho-L-tyrosine at 32
  S-Farn-Me-PalmS KRAS: with S-farnesyl-L-cysteine methyl ester at 186, S-palmitoyl-L-cysteine at 180
References, PMID: 21725048, 19587381, 30644389, 26617336

Members (sub-pathways included) (30): CSF3, CSF3R, CUL5, ELOB, ELOC, GAB2, GRB2, HCK, JAK1, JAK2, KRAS, LYN, PTPN11, RNF7, RPS27A, SHC1, SOCS1, SOCS3, STAT1, STAT3, STAT5A, STAT5B, SYK, TYK2, UBA52, UBB, UBC, UBE2D1, UBE2D2, UBE2D3